Reaction: H(+) (MNXM1) [side 1] + ADP (MNXM40333) [side 1] + yersiniose B (MNXM89258) [side 1] + phosphate (MNXM9) [side 1] = ATP (MNXM3) [side 1] + yersiniose B (MNXM89258) [side 2] + H2O (WATER) [side 1]
Mass and charge balanced. Transport between compartments.

The same reaction in each source database:
- ModelSEED: H2O [inside] + ATP [inside] + yersiniose B [outside] = ADP [inside] + Phosphate [inside] + H+ [inside] + yersiniose B [inside]

Names: monosaccharide-transporting ATPase; 3.6.3.17-RXN.ce.metaexp.CPD-9398_CPD-9398; ATP phosphohydrolase (monosaccharide-importing)
EC numbers: 3.6.3.17 (Transferred entry: 7.5.2.8)
Source identifiers: ModelSEED rxn18430
MetaNetX MNXR174752
